3-hydroxy-4-keto-beta,beta-carotene (cpd24927) in ModelSEED biochemistry

formula C40H54O2, charge 0, mass 566.0; SMILES CC1=C(/C=C/C(C)=C/C=C/C(C)=C/C=C/C=C(C)/C=C/C=C(C)/C=C/C2=C(C)C(=O)[C@@H](O)CC2(C)C)C(C)(C)CCC1; InChIKey DFNMSBYEEKBETA-JZLJSYQFSA-N

Synonyms: 3-hydroxyechinenone

MetaCyc CPD-7860

Formed in:
- O2 + Echinenone + Donor-H2 <=> H2O + Acceptor + 3-hydroxy-4-keto-beta,beta-carotene (rxn24697, EC 1.14.15.24, 1.14.99.-)
Consumed in:
- O2 + 3-hydroxy-4-keto-beta,beta-carotene + Donor-H2 <=> H2O + 2 H+ + Adonirubin + Acceptor (rxn24698, EC 1.14.99.-)
- O2 + 3-hydroxy-4-keto-beta,beta-carotene + Donor-H2 <=> H2O + Acceptor + 3,4'-dihydroxy-4-keto-beta,beta-carotene (rxn41109)
- 2 O2 + 3-hydroxy-4-keto-beta,beta-carotene + 2 Donor-H2 <=> 3 H2O + Adonirubin + 2 Acceptor (rxn44881)